# guanine nucleotide exchange protein SMCR8
KEGG ortholog K23611
Symbol: SMCR8

Pathways:
  Autophagy - animal (map04140)
  Amyotrophic lateral sclerosis (map05014)
  Pathways of neurodegeneration - multiple diseases (map05022)

Functional classification:
  KEGG Orthology (KO) > Brite Hierarchies > Protein families: genetic information processing > Membrane trafficking
  Membrane trafficking > Autophagy > Other autophagy associated proteins > Rab associated proteins

Genes in model organisms:
  Homo sapiens (human): SMCR8
  Mus musculus (house mouse): Smcr8
  Caenorhabditis elegans (nematode): smcr-8
  Rattus norvegicus (rat): Smcr8
  Danio rerio (zebrafish): smcr8b, smcr8a

References:
  Bi W et al. Genes in a refined Smith-Magenis syndrome critical deletion interval on chromosome 17p11.2 and the syntenic region of the mouse. Genome Res 12:713-28 (2002) doi:10.1101/gr.73702
